Organism: Homo sapiens
Category: Drug Action

## Compounds and other labels in the diagram
Naproxen

Pathway: Naproxen Drug Metabolism Action Pathway (PW144895)